MNXR205794: reaction in the MetaNetX namespace

Reaction: Hesperetin 3'-O-glucuronide [side 1] + H(+) [side 1] + ADP [side 1] + phosphate [side 1] = Hesperetin 3'-O-glucuronide [side 2] + ATP [side 1] + H2O [side 1]
Mass and charge balanced. Transport between compartments.

The same reaction in each source database:
- VMH HST_3_GLCabc: Water [cytosol] + ATP [cytosol] + Hesperetin 3-O-Glucuronide (Aglycone Of Hesperidin) [extracellular] => h [cytosol] + ADP [cytosol] + hydrogenphosphate [cytosol] + Hesperetin 3-O-Glucuronide (Aglycone Of Hesperidin) [cytosol]
